benzyl acetate
Homo sapiens, Comparative Toxicogenomics Database, MeSH C046412

Benzyl acetate results in increased expression of mRNA:
- ENPP2, MMP9 (PMID 22952646)

Benzyl acetate results in increased expression of protein:
- ENPP2, MMP9 (PMID 22952646)

Interactions in context:
- benzyl acetate results in increased cleavage of and results in increased activity of PPP3CA protein (PMID 22952646)
